Pathway figure: Non mRNA 3′ End Formation: How the other half lives
Paper: Non mRNA 3′ End Formation: How the other half lives. Natoya Peart, et al. Wiley Interdiscip Rev RNA. ;4(5):491-506. PMC4406282, F4

Caption: A. U1 snRNA utilizes both Rnt1-dependent and Rnt-independent mechanisms to achieve 3′ end formation. The RNAseIII, Rnt1, cleaves at a stem loop region generating a substrate for 3′ to 5′ exonucleases giving rise to the mature product, which can also be generated through termination followed by exonucleolytic trimming. A polyadenylated intermediate may also be formed that may cycle back to an exonuclease substrate. B. U2 snRNA uses both a Rnt1-dependent and Rnt1-independent mechanism to generate its 3′ end. The Rnt1-dependent is similar to the U1 snRNA 3′ end pathway but the Rnt1-independent utilizes Polyadenylation Sequences (PASs) located downstream of the Rnt1 cleavage site. This generates a cleavage and polyadenylation substrate and ultimately poly(A)+ U2 snRNA.
